Caption: Predicted diagram of the scallop the toll-like receptor (TLR) signaling that CfIKK1 mediates. The PAMPs challenge activates the scallop pattern recognition receptors TLR and then scallop TLR binds the corresponding adaptor molecule CfMyD88. Next, CfMyD88 recruit CfIKK1 for signaling. The dimerization and oligomerization of CfIKK1 may be a crucial step of IKK complex formation. Then the IKK complex activates scallop interferon regulatory factors (IRFs) and nuclear factor-κB (NF-κB).
Paper: Scallop IKK1 Responds to Bacterial and Virus-Related Pathogen Stimulation and Interacts With MyD88 Adaptor of Toll-Like Receptor Pathway Signaling. Lingling Li, et al. Front Immunol. 2022;13:869845. PMC9002017, F10
Pathway figure: Scallop IKK1 Responds to Bacterial and Virus-Related Pathogen Stimulation and Interacts With MyD88 Adaptor of Toll-Like Receptor Pathway Signaling
